Organism: Homo sapiens
Source: UniProt family, family

Members (6):
1. BRCC3, COPS5, COPS6, MYSM1, PSMD14, PSMD7

Category: Peptidase M67A